# ST3GAL5, ST3 beta-galactoside alpha-2,3-sialyltransferase 5 (Homo sapiens)

Lipid-related gene in the LIPID MAPS Proteome Database (LMP000401). Gene ID 8869. UniProt Q9UNP4.

Synonyms: SATI; SIAT9; SIATGM3S; ST3GalV
Alternate names: lactosylceramide alpha-2,3-sialyltransferase; ST3Gal V; GM3 synthase; ganglioside GM3 synthase; alpha 2,3-sialyltransferase V; CMP-NeuAc:lactosylceramide alpha-2,3-sialyltransferase; sialyltransferase 9 (CMP-NeuAc:lactosylceramide alpha-2,3-sialyltransferase; GM3 synthase)
Map Location: 2p11.2
EC Number: 2.4.99.9
Summary: Ganglioside GM3 is known to participate in the induction of cell differentiation, modulation of cell proliferation, maintenance of fibroblast morphology, signal transduction, and integrin-mediated cell adhesion. The protein encoded by this gene is a type II membrane protein which catalyzes the formation of GM3 using lactosylceramide as the substrate. The encoded protein is a member of glycosyltransferase family 29 and may be localized to the Golgi apparatus. Mutation in this gene has been associated with Amish infantile epilepsy syndrome. Transcript variants encoding different isoforms have been found for this gene. [provided by RefSeq, Jul 2008]
Catalytic Activity: CMP-N-acetylneuraminate + beta-D-galactosyl- (1->4)-beta-D-glucosyl-(1<->1)-ceramide = CMP + alpha-N- acetylneuraminyl-(2->3)-beta-D-galactosyl-(1->4)-beta-D-glucosyl- (1<->1)-ceramide.
Disease: Amish infantile epilepsy syndrome (AIES) [MIM
Function: Catalyzes the formation of ganglioside GM3 (alpha-N- acetylneuraminyl-2,3-beta-D-galactosyl-1, 4-beta-D- glucosylceramide).
Ptm: N-glycosylated.
Similarity: Belongs to the glycosyltransferase 29 family.
Subcellular Location: Golgi apparatus membrane ; Single-pass type II membrane protein .
Tissue Specificity: Ubiquitous. High expression in brain, skeletal muscle, placenta, and testis.
Reactome pathways: Sialic acid metabolism; Synthesis of substrates in N-glycan biosythesis
GO function: lactosylceramide alpha-2,3-sialyltransferase activity (IDA); neolactotetraosylceramide alpha-2,3-sialyltransferase activity (TAS); sialyltransferase activity (TAS)
GO process: carbohydrate metabolic process (TAS); ganglioside biosynthetic process (NAS); glycosphingolipid biosynthetic process (TAS); protein glycosylation (IEA); sialylation (IDA)
GO component: Golgi membrane (NAS); integral component of Golgi membrane (IEA); integral component of membrane (TAS); integral component of plasma membrane (TAS)
Domains: Glycosyl transferase, family 29; Sialyltransferase